Reactions of EC class 1.3.3 outside named pathways (BKMS-react)

1. 5,6-dihydrouracil + O2 = uracil + H2O2
   enzyme: dihydrouracil oxidase (EC 1.3.3.7)
   note: natural substrates
   ids: KEGG R00975; MetaCyc DIHYDROURACIL-OXIDASE-RXN; BRENDA BR36843
2. L-tryptophan + O2 = alpha,beta-didehydrotryptophan + H2O2
   enzyme: tryptophan alpha,beta-oxidase (EC 1.3.3.10)
   note: natural substrates
   ids: KEGG R05317; MetaCyc 1.4.3.17-RXN; SABIO-RK 4925; BRENDA BR47625
3. cyclo(L-leucyl-L-phenylalanyl) + 2 O2 = albonoursin + 2 H2O2
   enzyme: albonoursin synthase (EC 1.3.3.13)
   note: natural substrates
   ids: MetaCyc RXN-14310; BRENDA BR50508
4. cyclo(L-leucyl-L-phenylalanyl) + O2 = cyclo[(Z)-alpha,beta-didehydrophenylalanyl-L-leucyl] + H2O2
   enzyme: albonoursin synthase (EC 1.3.3.13)
   note: natural substrates
   ids: MetaCyc RXN-14308; BRENDA BR50509
5. cyclo[(Z)-alpha,beta-didehydrophenylalanyl-L-leucyl] + O2 = albonoursin + H2O2
   enzyme: albonoursin synthase (EC 1.3.3.13)
   note: natural substrates
   ids: MetaCyc RXN-14309; BRENDA BR50510
6. a [protein]-(1S,4R)-2-(C-substituted-aminomethyl)-4-acyl-2-thiazoline + O2 = a [protein]-(S)-2-(C-substituted-aminomethyl)-4-acyl-1,3-thiazole + H2O2
   enzyme: oxazoline dehydrogenase (EC 1.3.3.16)
   note: natural substrates, generic, protein
   ids: MetaCyc RXN-21189; BRENDA BR53098
7. a [protein]-(S,S)-2-(C-substituted-aminomethyl)-4-acyl-2-oxazoline + O2 = a [protein]-(S)-2-(C-substituted-aminomethyl)-4-acyl-1,3-oxazole + H2O2
   enzyme: oxazoline dehydrogenase (EC 1.3.3.16)
   note: natural substrates, generic, protein
   ids: MetaCyc RXN-21187; BRENDA BR53099
8. a [protein]-(S,S)-2-(C-substituted-aminomethyl)-4-acyl-5-methyl-2-oxazoline + O2 = a [protein]-(S)-2-(C-substituted-aminomethyl)-4-acyl-5-methyl-1,3-oxazole + H2O2
   enzyme: oxazoline dehydrogenase (EC 1.3.3.16)
   note: natural substrates, generic, protein
   ids: MetaCyc RXN-21188; BRENDA BR53100
9. benzylmalonyl-CoA + O2 = (E)-cinnamoyl-CoA + CO2 + H2O2
   enzyme: benzylmalonyl-CoA dehydrogenase (EC 1.3.3.17)
   note: natural substrates
   ids: MetaCyc RXN-22821; BRENDA BR53415
10. acyl-CoA + O2 = trans-2,3-dehydroacyl-CoA + H2O2
   enzyme: acyl-CoA oxidase (EC 1.3.3.6)
   note: general reaction; natural substrates, generic
   ids: KEGG R00388; BRENDA BR36842
11. protoporphyrinogen IX + O2 = protoporphyrin IX + H2O
   enzyme: coproporphyrinogen III oxidase (coproporphyrin-forming) (EC 1.3.3.15); coproporphyrinogen oxidase (EC 1.3.3.3); protoporphyrinogen oxidase (EC 1.3.3.4)
   note: natural substrates
   ids: SABIO-RK 3048; BRENDA BS436556
12. (S)-Tetrahydropapaverine + 2 Oxygen <=> Papaverine + 2 Hydrogen peroxide
   enzyme: tetrahydroberberine oxidase (EC 1.3.3.8)
   note: natural substrates
   ids: 
13. 4-hydroxybutanoyl-CoA + dioxygen = 4-hydroxycrotonyl-CoA + hydrogen peroxide
   enzyme: acyl-CoA oxidase (EC 1.3.3.6)
   note: natural substrates
   ids: MetaCyc RXN-18383
14. (S)-cheilanthifoline + dioxygen + H+ = dehydrocheilanthifoline + hydrogen peroxide
   enzyme: tetrahydroberberine oxidase (EC 1.3.3.8)
   note: natural substrates
   ids: MetaCyc RXN-20169
15. mesoporphyrinogen IX + O2 = mesoporphyrin IX + H2O
   enzyme: coproporphyrinogen III oxidase (coproporphyrin-forming) (EC 1.3.3.15)
   note: natural substrates
   ids: BRENDA BS436507
16. pentacarboxylate porphyrinogen III + O2 = dehydroisocoproporphyrinogen + CO2
   enzyme: coproporphyrinogen oxidase (EC 1.3.3.3)
   note: natural substrates
   ids: BRENDA BS258688
17. isoharderoporphyrinogen + O2 = protoporphyrinogen IX + CO2 + H2O2
   enzyme: coproporphyrinogen oxidase (EC 1.3.3.3)
   note: natural substrates
   ids: BRENDA BS258687
18. harderoporphyrinogen + O2 = protoporphyrinogen IX + CO2 + H2O2
   enzyme: coproporphyrinogen oxidase (EC 1.3.3.3)
   note: natural substrates
   ids: BRENDA BS258686
19. coproporphyrinogen-IV + O2 = protoporphyrinogen-XIII + 2 CO2 + 2 H2O
   enzyme: coproporphyrinogen oxidase (EC 1.3.3.3)
   note: natural substrates
   ids: BRENDA BS258685
20. mesoporphyrinogen-VI + O2 + 2 H+ = protoaetioporphyrin + 2 CO2 + 2 H2O
   enzyme: coproporphyrinogen oxidase (EC 1.3.3.3)
   note: natural substrates
   ids: BRENDA BS258689
21. (S)-tetrahydroberberine + 2 O2 = protoberberine + 2 H2O2
   enzyme: tetrahydroberberine oxidase (EC 1.3.3.8)
   note: natural substrates
   ids: BRENDA BS370158
22. palmitoyl-CoA + O2 = trans-2,3-dehydropalmitoyl-CoA
   enzyme: acyl-CoA oxidase (EC 1.3.3.6)
   note: natural substrates
   ids: BRENDA BS413522
23. coproporphyrinogen-III + 2 NADP+ = protoporphyrinogen-IX + 2 CO2 + 2 NADPH + 2 H+
   enzyme: coproporphyrinogen oxidase (EC 1.3.3.3)
   note: natural substrates
   ids: BRENDA BS258683
24. coproporphyrinogen III + O2 = coproporphyrin III + H2O
   enzyme: coproporphyrinogen III oxidase (coproporphyrin-forming) (EC 1.3.3.15); coproporphyrinogen oxidase (EC 1.3.3.3)
   note: natural substrates
   ids: BRENDA BS436441